RHEA:46608: non-specific serine/threonine protein kinase (part 9 of 10)

- Clostridium kluyveri (strain ATCC 8527 / DSM 555 / NBRC 12016 / NCIMB 10680 / K1): spoIIAB, Anti-sigma F factor (A5N217; by sequence model)
- Clostridium kluyveri (strain NBRC 12016): spoIIAB, Anti-sigma F factor (B9E5R9; by sequence model)
- Clostridium novyi (strain NT): spoIIAB, Anti-sigma F factor (A0PZS6; by sequence model)
- Clostridium perfringens (strain 13 / Type A): spoIIAB, Anti-sigma F factor (Q8XIR5; by sequence model); CPE1738, Probable serine/threonine-protein kinase CPE1738 (Q8XJL8)
- Clostridium perfringens (strain ATCC 13124 / DSM 756 / JCM 1290 / NCIMB 6125 / NCTC 8237 / Type A): spoIIAB, Anti-sigma F factor (Q0TNR1; by sequence model)
- Clostridium perfringens (strain SM101 / Type A): spoIIAB, Anti-sigma F factor (Q0SRC7; by sequence model)
- Clostridium tetani (strain Massachusetts / E88): spoIIAB, Anti-sigma F factor (P59623; by sequence model)
- Coccidioides immitis (strain RS) (Valley fever fungus): ATG1, Serine/threonine-protein kinase ATG1 (Q1DN93; by similarity); HOG1, Mitogen-activated protein kinase HOG1 (Q1DUU8; physiological direction left-to-right; by similarity); BUD32, EKC/KEOPS complex subunit BUD32 (Q1EBD3; by similarity); SSN3, Serine/threonine-protein kinase SSN3 (Q1EBK0)
- Cochliobolus heterostrophus (Southern corn leaf blight fungus) (Bipolaris maydis): PKC1, Protein kinase C-like (O42632); HOG1, Mitogen-activated protein kinase HOG1 (Q4W6D3; physiological direction left-to-right; by similarity)
- Cochliobolus miyabeanus (Brown spot disease fungus) (Bipolaris oryzae): HOG1, Mitogen-activated protein kinase HOG1 (Q2WFL5; physiological direction left-to-right; by similarity)
- Colletotrichum lindemuthianum (Bean anthracnose fungus) (Glomerella lindemuthiana): ATG1, Serine/threonine-protein kinase ATG1 (P87248; by similarity)
- Colletotrichum orbiculare (strain 104-T / ATCC 96160 / CBS 514.97 / LARS 414 / MAFF 240422) (Cucumber anthracnose fungus) (Colletotrichum lagenarium): HOG1, Mitogen-activated protein kinase HOG1 (Q75Q66; physiological direction left-to-right; by similarity)
- Colobus guereza (Mantled guereza) (Eastern black-and-white colobus monkey): STK4, Serine/threonine-protein kinase 4 (A4K2P5; physiological direction left-to-right; by similarity)
- Corynebacterium efficiens (strain DSM 44549 / YS-314 / AJ 12310 / JCM 11189 / NBRC 100395): CE0034, Serine/threonine-protein kinases drp72 (Q8FUI4); CE0033, Probable serine/threonine-protein kinase CE0033 (Q8FUI5)
- Corynebacterium glutamicum (strain ATCC 13032 / DSM 20300 / JCM 1318 / BCRC 11384 / CCUG 27702 / LMG 3730 / NBRC 12168 / NCIMB 10025 / NRRL B-2784 / 534): pknA, Serine/threonine-protein kinases PknA (Q8NU97); pknB, Probable serine/threonine-protein kinase PknB (Q8NU98)
- Coturnix japonica (Japanese quail) (Coturnix coturnix japonica): BRAF, Serine/threonine-protein kinase B-raf (P34908; by similarity); PIM3, Serine/threonine-protein kinase pim-3 (Q9PU85)
- Cricetulus longicaudatus (Long-tailed dwarf hamster): MAPKAPK2, MAP kinase-activated protein kinase 2 (P49136; by similarity)
- Crithidia fasciculata: CRK2, Cyclin-dependent kinase 2 homolog (Q01917; by similarity)
- Cryphonectria parasitica (Chestnut blight fungus) (Endothia parasitica): HOG1, Mitogen-activated protein kinase HOG1 (Q875L0; physiological direction left-to-right; by similarity)
- Cryptococcus deneoformans (strain B-3501A) (Cryptococcus neoformans var. neoformans serotype D): TEL1, Serine/threonine-protein kinase TEL1 (P0CP61); CPK1, Mitogen-activated protein kinase CPK1 (P0CP67); HOG1, Mitogen-activated protein kinase HOG1 (P0CP69; physiological direction left-to-right; by similarity); ATG1, Serine/threonine-protein kinase ATG1 (P0CP71; by similarity); BUD32, EKC/KEOPS complex subunit BUD32 (P0CP73; by similarity); SSN3, Serine/threonine-protein kinase SSN3 (P0CS77)
- Cryptococcus deneoformans (strain JEC21 / ATCC MYA-565) (Cryptococcus neoformans var. neoformans serotype D): TEL1, Serine/threonine-protein kinase TEL1 (P0CP60); CPK1, Mitogen-activated protein kinase CPK1 (P0CP66); HOG1, Mitogen-activated protein kinase HOG1 (P0CP68; physiological direction left-to-right; by similarity); ATG1, Serine/threonine-protein kinase ATG1 (P0CP70; by similarity); BUD32, EKC/KEOPS complex subunit BUD32 (P0CP72; by similarity); SSN3, Serine/threonine-protein kinase SSN3 (P0CS76)
- Culex quinquefasciatus (Southern house mosquito) (Culex pungens): SAK, Serine/threonine-protein kinase PLK4 (B0WAU8)
- Cytospora mali (Apple Valsa canker fungus) (Valsa mali): mkk1, Mitogen-activated protein kinase kinase mkk1 (A0A194VNL2; physiological direction left-to-right; curator inference; PMID:39631571); mkh1, Mitogen-activated protein kinase kinase kinase mkh1 (A0A194W8T8; physiological direction left-to-right; curator inference; PMID:39631571); spm1, Mitogen-activated protein kinase spm1 (A0A194WDG1; physiological direction left-to-right; curator inference; PMID:39631571)
- Danio rerio (Zebrafish) (Brachydanio rerio): pkn2, Serine/threonine-protein kinase N2 (A7MBL8); cdk20, Cyclin-dependent kinase 20 (A8WIP6); smg1, Serine/threonine-protein kinase SMG1 (C5J7W8; by similarity); melk, Maternal embryonic leucine zipper kinase (F1QGZ6); alpk2, Alpha-protein kinase 2 (F1QU13; curator inference); mapk12, Mitogen-activated protein kinase 12 (O42376; by similarity); tlk2, Serine/threonine-protein kinase tousled-like 2 (Q1ECX4; by similarity); trio, Triple functional domain protein (Q1LUA6); cdk15, Cyclin-dependent kinase 15 (Q1RLU9); pdik1l, Serine/threonine-protein kinase pdik1l (Q32PP3; by similarity); dstyk, Dual serine/threonine and tyrosine protein kinase (Q4VSN1); pskh1, Serine/threonine-protein kinase H1 homolog (Q501V0; physiological direction left-to-right); csnk1g1, Casein kinase I isoform gamma-1 (Q5PRD4); speg, Striated muscle preferentially expressed protein kinase (Q696W0); cdkl1, Cyclin-dependent kinase-like 1 (Q6AXJ9); mastl, Serine/threonine-protein kinase greatwall (Q6DBX4); camk2d1, Calcium/calmodulin-dependent protein kinase type II delta 1 chain (Q6DEH3; curator inference); camk2d2, Calcium/calmodulin-dependent protein kinase type II delta 2 chain (Q6DGS3); pbk, Lymphokine-activated killer T-cell-originated protein kinase homolog (Q6DHU8); zgc:66101, Serine/threonine-protein kinase SIK3 homolog (Q6NSM8); aurkb, Aurora kinase B (Q6NW76; by similarity); csnk1db, Casein kinase I isoform delta-B (Q6P3K7); rps6ka6, Ribosomal protein S6 kinase alpha-6 (Q6PFQ0); cdk9, Cyclin-dependent kinase 9 (Q7SXE8; physiological direction left-to-right; by similarity); prkcbb, Protein kinase C beta type (Q7SY24; by similarity); stk10, Serine/threonine-protein kinase 10 (Q7SY52); csnk1da, Casein kinase I isoform delta-A (Q7T2E3); sgk1, Serine/threonine-protein kinase Sgk1 (Q7ZTW4); stk3, Serine/threonine-protein kinase 3 (Q7ZUQ3); vrk1, Serine/threonine-protein kinase VRK1 (Q7ZUS1; by similarity); plk4, Serine/threonine-protein kinase PLK4 (Q7ZVS3); ttk, Dual specificity protein kinase Ttk (Q8AYG3; by similarity); cdk8, Cyclin-dependent kinase 8 (Q8JH47); nek8, Serine/threonine-protein kinase Nek8 (Q90XC2); prkci, Protein kinase C iota type (Q90XF2); sbk1, Serine/threonine-protein kinase SBK1 (Q90ZY4); tlk1b, Serine/threonine-protein kinase tousled-like 1-B (Q90ZY6); mapk8, Mitogen-activated protein kinase 8 (Q9DGD9); map2k6, Dual specificity mitogen-activated protein kinase kinase 6 (Q9DGE0; curator inference); mapk14b, Mitogen-activated protein kinase 14B (Q9DGE1; by similarity); mapk14a, Mitogen-activated protein kinase 14A (Q9DGE2; by similarity); pim2, Serine/threonine-protein kinase pim-2 (Q9YHZ5)
- Dasypus novemcinctus (Nine-banded armadillo): CDK14, Cyclin-dependent kinase 14 (C0RW22)
- Daucus carota (Wild carrot): Calcium-dependent protein kinase (P28582); CRK, CDPK-related protein kinase (P53681); PSKR, Phytosulfokine receptor 1 (Q8LPB4)
- Debaryomyces hansenii (strain ATCC 36239 / CBS 767 / BCRC 21394 / JCM 1990 / NBRC 0083 / IGC 2968) (Yeast) (Torulaspora hansenii): BUD32, EKC/KEOPS complex subunit BUD32 (Q6BHA8; by similarity); CBK1, Serine/threonine-protein kinase CBK1 (Q6BLJ9); SSN3, Serine/threonine-protein kinase SSN3 (Q6BM25); STE20, Serine/threonine-protein kinase STE20 (Q6BNF3); PHO85, Negative regulator of the PHO system (Q6BRY2); ATG1, Serine/threonine-protein kinase ATG1 (Q6BS08; by similarity); BUR1, Serine/threonine-protein kinase BUR1 (Q6BV06); TEL1, Serine/threonine-protein kinase TEL1 (Q6BV76); IPL1, Aurora kinase (Q6BVA0); HOG1, Mitogen-activated protein kinase HOG1 (Q9UV50; physiological direction left-to-right; by similarity)
- Dendroaspis angusticeps (Eastern green mamba) (Naja angusticeps): MOS, Serine/threonine-protein kinase mos (Q8AX01)
- Drechslerella dactyloides (Nematode-trapping fungus) (Arthrobotrys dactyloides): Swe1, Mitosis inhibitor protein kinase Swe1 (A0AAD6IZ24; by similarity)
- Drosophila ananassae (Fruit fly): SAK, Serine/threonine-protein kinase PLK4 (B3M6I4)
- Drosophila erecta (Fruit fly): SAK, Serine/threonine-protein kinase PLK4 (B3NE99); GG21441, Serine/threonine-protein kinase GG21441 (B3NKK1; by similarity)
- Drosophila grimshawi (Hawaiian fruit fly) (Idiomyia grimshawi): SAK, Serine/threonine-protein kinase PLK4 (B4J3F1)
- Drosophila mojavensis (Fruit fly): SAK, Serine/threonine-protein kinase PLK4 (B4KYX8)
- Drosophila persimilis (Fruit fly): GL21140, Serine/threonine-protein kinase GL21140 (B4GXC2; by similarity); SAK, Serine/threonine-protein kinase PLK4 (B4HBU3)
- Drosophila pseudoobscura pseudoobscura (Fruit fly): GA29083, Serine/threonine-protein kinase GA29083 (B5DK35; by similarity); SAK, Serine/threonine-protein kinase PLK4 (Q2LYK3); trc, Serine/threonine-protein kinase tricornered (Q2LZZ7; by similarity)
- Drosophila sechellia (Fruit fly): SAK, Serine/threonine-protein kinase PLK4 (B4IAQ8); GM11705, Serine/threonine-protein kinase GM11705 (B4IMC3; by similarity)
- Drosophila simulans (Fruit fly): GD17699, Serine/threonine-protein kinase GD17699 (B4NSS9; by similarity); SAK, Serine/threonine-protein kinase PLK4 (B4QK53)
- Drosophila virilis (Fruit fly): SAK, Serine/threonine-protein kinase PLK4 (B4LDJ6)
- Drosophila willistoni (Fruit fly): SAK, Serine/threonine-protein kinase PLK4 (B4MXR8)
- Drosophila yakuba (Fruit fly): GE16371, Serine/threonine-protein kinase GE16371 (B4IT27; by similarity); SAK, Serine/threonine-protein kinase PLK4 (B4PDM5)
- Encephalitozoon cuniculi (strain GB-M1) (Microsporidian parasite): ECU11_1980, Probable casein kinase I homolog ECU11_1980 (Q8SQR2); ECU11_1290, Probable cell division protein kinase ECU11_1290 (Q8SQU8); YAK1, Probable dual specificity protein kinase YAK1 homolog (Q8SQZ4); CDC7-2, Probable cell division control protein 7 homolog 2 (Q8SR83); CDC7-1, Probable cell division control protein 7 homolog 1 (Q8SR85); CDC28, Cyclin-dependent kinase 1 (Q8SR86; by similarity); ECU08_1790, Probable cell division protein kinase ECU11_1290 (Q8SR90); ECU08_0230, Probable cell division protein kinase ECU08_0230 (Q8SRF5); MRK1, Probable serine/threonine-protein kinase MRK1 homolog (Q8SRI3); ECU07_0520, Probable cAMP-dependent protein kinase catalytic subunit (Q8SRK8); IPL1, Aurora kinase (Q8SRL5); CKA1, Probable casein kinase II subunit alpha homolog (Q8SRU0; by similarity); ECU03_0910, Probable casein kinase I homolog ECU03_0910 (Q8SS96); CHK1, Probable serine/threonine-protein kinase CHK1 homolog (Q8SSA8); MEC1, Probable serine/threonine-protein kinase MEC1 homolog (Q8SSE7); ECU02_0550, Probable serine/threonine-protein kinase ECU02_0550 (Q8SSH1); MPS1, Serine/threonine-protein kinase MPS1 (Q8SSH4; by similarity); BUD32, EKC/KEOPS complex subunit BUD32 (Q8SVD9; by similarity); RIO1, Probable serine/threonine-protein kinase RIO1 homolog (Q8SVI7); KIN1, Probable serine/threonine-protein kinase KIN1 homolog (Q8SW31); CDC5, Probable cell cycle serine/threonine-protein kinase CDC5 homolog (Q8SWM6)
- Entamoeba histolytica (strain ATCC 30459 / HM-1:IMSS / ABRM): CDC2, Cyclin-dependent kinase 2 (Q04770; by similarity)
- Enterocytozoon bieneusi (strain H348) (Microsporidian parasite): KIN1, Probable serine/threonine-protein kinase KIN1 homolog (B7XHR6); BUD32, EKC/KEOPS complex subunit BUD32 (B7XIB8; by similarity)
- Epstein-Barr virus (strain AG876) (HHV-4) (Human herpesvirus 4): BGLF4, Serine/threonine-protein kinase BGLF4 (P0C6Z8)
- Equine herpesvirus 1 (strain Ab4p) (EHV-1) (Equine abortion virus): 69, Serine/threonine-protein kinase US3 homolog (P28926); 49, Serine/threonine-protein kinase UL13 homolog (P28966)
- Equine herpesvirus 1 (strain Kentucky A) (EHV-1) (Equine abortion virus): US2, Serine/threonine-protein kinase (P32516)
- Equine herpesvirus 1 (strain V592) (EHV-1) (Equine abortion virus): 69, Serine/threonine-protein kinase US3 homolog (P84390; by similarity); 49, Serine/threonine-protein kinase UL13 homolog (P84391; by similarity)
- Eremothecium gossypii (strain ATCC 10895 / CBS 109.51 / FGSC 9923 / NRRL Y-1056) (Yeast) (Ashbya gossypii): BUD32, EKC/KEOPS complex subunit BUD32 (Q74Z75; by similarity); HOG1, Mitogen-activated protein kinase HOG1 (Q750A9; physiological direction left-to-right; by similarity); PHO85, Negative regulator of the PHO system (Q751E8); SSN3, Serine/threonine-protein kinase SSN3 (Q751F5); TEL1, Serine/threonine-protein kinase TEL1 (Q751J3); PKH3, Serine/threonine-protein kinase PKH3 (Q753D9); CBK1, Serine/threonine-protein kinase CBK1 (Q754N7); IPL1, Aurora kinase (Q755C4); AEL118C, Probable serine/threonine-protein kinase HAL5-like (Q757X8); ISR1, Serine/threonine-protein kinase ISR1 (Q758T2); ATG1, Serine/threonine-protein kinase ATG1 (Q75CH3; by similarity); BUR1, Serine/threonine-protein kinase BUR1 (Q75D46); MEC1, Serine/threonine-protein kinase MEC1 (Q75DB8); STE20, Serine/threonine-protein kinase STE20 (Q75DK7); CLA4, Serine/threonine-protein kinase CLA4 (Q9HFW2)
- Escherichia coli O157:H7: yeaG, Serine/threonine kinase YeaG (P0ACY5; by similarity); srkA, Stress response kinase A (Q8X8H9; by sequence model)
- Escherichia coli O6:H1 (strain CFT073 / ATCC 700928 / UPEC): yeaG, Serine/threonine kinase YeaG (P0ACY4; by similarity); srkA, Stress response kinase A (P0C0K4; by sequence model); hipA, Serine/threonine-protein kinase toxin HipA (Q8FHF4)
- Escherichia phage P1 (Bacteriophage P1): doc, Protein kinase doc (Q06259)
- Escherichia phage T7 (Bacteriophage T7): 0.7, Protein kinase 0.7 (P00513)
- Exserohilum turcicum (Northern leaf blight fungus) (Setosphaeria turcica): HOG1, Mitogen-activated protein kinase HOG1 (Q5I6M2; physiological direction left-to-right; by similarity)
- Felis catus (Cat) (Felis silvestris catus): PKM, Pyruvate kinase PKM (P11979; physiological direction left-to-right; by similarity); PIM1, Serine/threonine-protein kinase pim-1 (Q95LJ0)
- Fowlpox virus (strain NVSL) (FPV): FPV226, Probable serine/threonine-protein kinase FPV226 (Q9J509); FPV212, Probable serine/threonine-protein kinase FPV212 (Q9J523); OPG054, Serine/threonine-protein kinase 2 (Q9J5B1)
- Frog virus 3 (isolate Goorha) (FV-3): FV3-019R, Putative serine/threonine-protein kinase 019R (Q6GZV6)
- Fundulus heteroclitus (Killifish) (Mummichog): sgk1, Serine/threonine-protein kinase Sgk1 (Q5Q0U5)
- Fusarium culmorum: HOG1, Mitogen-activated protein kinase HOG1 (Q4PNJ1; physiological direction left-to-right; by similarity)
- Fusarium oxysporum f. sp. lycopersici (strain 4287 / CBS 123668 / FGSC 9935 / NRRL 34936) (Fusarium vascular wilt of tomato): ck1, Serine/threonine protein kinase ck1 (A0A0J9UVX2; curator inference; PMID:36547634)
- Fusarium vanettenii (Neocosmospora pisi): MAPK, Mitogen-activated protein kinase (Q00859)
- Fusarium virguliforme: SNF1, Sucrose non-fermenting protein kinase 1 (P0DP15; by similarity)
- Gallid herpesvirus 2 (strain Chicken/Md5/ATCC VR-987) (GaHV-2) (Marek's disease herpesvirus type 1): MDV092, Protein kinase US3 homolog (Q9E6L8); MDV025, Serine/threonine-protein kinase UL13 homolog (Q9E6Q4)
- Gallid herpesvirus 2 (strain GA) (GaHV-2) (Marek's disease herpesvirus type 1): US1206, Serine/threonine-protein kinase US3 homolog (Q05101)
- Geobacillus kaustophilus (strain HTA426): spoIIAB, Anti-sigma F factor (Q5KXJ2; by sequence model)
- Geobacillus sp. (strain WCH70): spoIIAB, Anti-sigma F factor (C5D403; by sequence model)
- Geobacillus stearothermophilus (Bacillus stearothermophilus): spoIIAB, Anti-sigma F factor (O32727; by sequence model)
- Geobacillus thermodenitrificans (strain NG80-2): spoIIAB, Anti-sigma F factor (A4IQI5; by sequence model)
- Gibberella intermedia (Bulb rot disease fungus) (Fusarium proliferatum): HOG1, Mitogen-activated protein kinase HOG1 (Q4PKS0; physiological direction left-to-right; by similarity)
- Gibberella moniliformis (Maize ear and stalk rot fungus) (Fusarium verticillioides): SSN3, Serine/threonine-protein kinase SSN3 (Q4FCZ5)
- Gibberella zeae (strain ATCC MYA-4620 / CBS 123657 / FGSC 9075 / NRRL 31084 / PH-1) (Wheat head blight fungus) (Fusarium graminearum): HRR25, Serine/threonine protein kinase HRR25 (A0A0E0S0W9; curator inference; PMID:22216007); ATG1, Serine/threonine-protein kinase ATG1 (I1RNG8; by similarity); YCK1, Serine/threonine protein kinase YCK1 (I1S050; curator inference; PMID:22216007); HOG1, Mitogen-activated protein kinase HOG1 (P0C431; physiological direction left-to-right; by similarity); BUD32, EKC/KEOPS complex subunit BUD32 (Q4HYC1; by similarity); BUR1, Serine/threonine-protein kinase BUR1 (Q4I5U9); TEL1, Serine/threonine-protein kinase TEL1 (Q4IB89)
- Glossina morsitans morsitans (Savannah tsetse fly): Cdk5, Cyclin-dependent kinase 5 homolog (Q2PQN9)
- Glycine max (Soybean) (Glycine hispida): CLV1A, Leucine-rich repeat receptor-like kinase protein CLV1a (A0A0R0HPY5; physiological direction left-to-right; curator inference); Calcium-dependent protein kinase SK5 (P28583); CLV1B, Leucine-rich repeat receptor-like kinase protein CLV1B (Q9M6A7; physiological direction left-to-right; curator inference)
- Gossypium barbadense (Sea Island cotton) (Hibiscus barbadensis): EIR5D, EPD1-interacting receptor-like cytoplasmic serine/threonine-protein kinase 5D (A0A5J5NT52; by sequence model); EIR5A, EPD1-interacting receptor-like cytoplasmic serine/threonine-protein kinase 5A (A0A5J5T2N2; by sequence model)
- Gymnogyps californianus (California condor) (Vultur californianus): MOS, Serine/threonine-protein kinase mos (Q90XV6)
- Halalkalibacterium halodurans (strain ATCC BAA-125 / DSM 18197 / FERM 7344 / JCM 9153 / C-125) (Bacillus halodurans): spoIIAB, Anti-sigma F factor (Q9KCN2; by sequence model); rsbW, Serine-protein kinase RsbW (Q9KFF1; by sequence model)
- Haloarcula marismortui (strain ATCC 43049 / DSM 3752 / JCM 8966 / VKM B-1809) (Halobacterium marismortui): rrnAC2490, Probable bifunctional tRNA threonylcarbamoyladenosine biosynthesis protein (P36174; by sequence model)
- Halobacterium salinarum (strain ATCC 700922 / JCM 11081 / NRC-1) (Halobacterium halobium): VNG_2045G, Probable bifunctional tRNA threonylcarbamoyladenosine biosynthesis protein (Q9HNL6; by sequence model)
- Haloquadratum walsbyi (strain DSM 16790 / HBSQ001): HQ_1341A, Probable bifunctional tRNA threonylcarbamoyladenosine biosynthesis protein (Q18KI0; by sequence model)
- Helianthus annuus (Common sunflower): Putative serine/threonine-protein kinase (P85193; by similarity)
- Heliothis zea nuclear polyhedrosis virus (HzSNPV) (Helicoverpa zea single nucleocapsid nuclear polyhedrosis virus): PK1, Serine/threonine-protein kinase 1 (P41719)
- Heyndrickxia coagulans (Weizmannia coagulans): spoIIAB, Anti-sigma F factor (P70878; by sequence model)
- Hortaea werneckii (Black yeast) (Cladosporium werneckii): HOG1, Mitogen-activated protein kinase HOG1 (Q8NJT7; physiological direction left-to-right; by similarity)
- Human cytomegalovirus (strain Merlin) (HHV-5) (Human herpesvirus 5): UL97, Serine/threonine protein kinase UL97 (Q6SW46; by similarity)
- Human cytomegalovirus (strain Towne) (HHV-5) (Human herpesvirus 5): UL97, Serine/threonine protein kinase UL97 (Q68101; by similarity)
- Human herpesvirus 2 (strain HG52) (HHV-2) (Human herpes simplex virus 2): US3, Serine/threonine-protein kinase US3 (P13287); UL13, Serine/threonine-protein kinase UL13 (P89436)
- Human herpesvirus 4 (strain GD1) (HHV-4): BGLF4, Serine/threonine-protein kinase BGLF4 (P0C731)
- Hypocrea virens (strain Gv29-8 / FGSC 10586) (Gliocladium virens) (Trichoderma virens): tvk1, Mitogen-activated protein kinase tvk1 (G9MQI4; physiological direction left-to-right; curator inference; PMID:14673101)
- Ictalurid herpesvirus 1 (strain Auburn) (IcHV-1) (Channel catfish herpesvirus): ORF14, Protein kinase ORF14 (P15443); ORF73, Protein kinase ORF73 (Q00094); ORF74, Protein kinase ORF74 (Q00095); ORF15, Protein kinase ORF15 (Q00097); ORF16, Protein kinase ORF16 (Q00098)
- Invertebrate iridescent virus 3 (IIV-3) (Mosquito iridescent virus): IIV3-010L, Probable serine/threonine-protein kinase 010L (Q197F0)
- Invertebrate iridescent virus 6 (IIV-6) (Chilo iridescent virus): IIV6-389L, Probable serine/threonine-protein kinase 389L (Q91FD5); IIV6-380R, Probable serine/threonine-protein kinase 380R (Q91FE4)
- Ipomoea nil (Japanese morning glory) (Pharbitis nil): INRPK1, Receptor-like protein kinase (P93194; curator inference)
- Kluyveromyces lactis (strain ATCC 8585 / CBS 2359 / DSM 70799 / NBRC 1267 / NRRL Y-1140 / WM37) (Yeast) (Candida sphaerica): CBK1, Serine/threonine-protein kinase CBK1 (P31034); RAG8, Casein kinase I homolog RAG8 (P40230); HOG1, Mitogen-activated protein kinase HOG1 (Q6CJA8; physiological direction left-to-right; by similarity); TEL1, Serine/threonine-protein kinase TEL1 (Q6CP76); SSN3, Serine/threonine-protein kinase SSN3 (Q6CR51); BUR1, Serine/threonine-protein kinase BUR1 (Q6CRA9); ATG1, Serine/threonine-protein kinase ATG1 (Q6CSX2; by similarity); MEC1, Serine/threonine-protein kinase MEC1 (Q6CT34); STE20, Serine/threonine-protein kinase STE20 (Q6CVA2); IPL1, Aurora kinase (Q6CWQ4); BUD32, EKC/KEOPS complex subunit BUD32 (Q6CXB9; by similarity); KLLA0A06820g, Probable serine/threonine-protein kinase HAL5-like (Q6CXN5); PHO85, Negative regulator of the PHO system (Q92241)
- Kluyveromyces marxianus (strain DMKU3-1042 / BCC 29191 / NBRC 104275) (Yeast) (Candida kefyr): ATG1, Serine/threonine-protein kinase ATG1 (W0T9X4; by similarity)
- Komagataella pastoris (Yeast) (Pichia pastoris): ATG1, Serine/threonine-protein kinase ATG1 (Q8TGI1; by similarity); VPS15, Putative serine/threonine-protein kinase VPS15 (Q9UVG6)
- Lactococcus lactis subsp. lactis (strain IL1403) (Streptococcus lactis): pknB, Probable serine/threonine-protein kinase PknB (Q9CEF5)
- Lemur catta (Ring-tailed lemur): STK4, Serine/threonine-protein kinase 4 (A4K2S1; physiological direction left-to-right; by similarity)
- Lilium longiflorum (Trumpet lily): CCAMK, Calcium and calcium/calmodulin-dependent serine/threonine-protein kinase (Q43531)
- Listeria innocua serovar 6a (strain ATCC BAA-680 / CLIP 11262): rsbW, Serine-protein kinase RsbW (Q92DC2; by sequence model)
- Listeria monocytogenes serotype 4a (strain HCC23): rsbW, Serine-protein kinase RsbW (B8DG65; by sequence model)
- Listeria monocytogenes serotype 4b (strain CLIP80459): rsbW, Serine-protein kinase RsbW (C1L1G4; by sequence model)
- Listeria monocytogenes serotype 4b (strain F2365): rsbW, Serine-protein kinase RsbW (Q721S2; by sequence model)
- Listeria monocytogenes serovar 1/2a (strain ATCC BAA-679 / EGD-e): rsbW, Serine-protein kinase RsbW (Q8Y8K6; by sequence model)
- Listeria welshimeri serovar 6b (strain ATCC 35897 / DSM 20650 / CCUG 15529 / CIP 8149 / NCTC 11857 / SLCC 5334 / V8): rsbW, Serine-protein kinase RsbW (A0AH12; by sequence model)
- Lymantria dispar multicapsid nuclear polyhedrosis virus (LdMNPV): PK1, Serine/threonine-protein kinase 1 (P41720)
- Lysinibacillus sphaericus (Bacillus sphaericus): spoIIAB, Anti-sigma F factor (O32724; by sequence model)
- Lytechinus pictus (Painted sea urchin): PKC1, Protein kinase C (Q25378)
- Macaca fascicularis (Crab-eating macaque) (Cynomolgus monkey): PRKCG, Protein kinase C gamma type (Q4R4U2; by similarity); SGK1, Serine/threonine-protein kinase Sgk1 (Q4R633); DYRK3, Dual specificity tyrosine-phosphorylation-regulated kinase 3 (Q4R6S5; by similarity); CDKL2, Cyclin-dependent kinase-like 2 (Q4R7T5); EIF2AK1, Eukaryotic translation initiation factor 2-alpha kinase 1 (Q4R8E0; physiological direction left-to-right; by similarity); CDKL3, Cyclin-dependent kinase-like 3 (Q4R8T9); TTK, Dual specificity protein kinase TTK (Q4R945; by similarity); CSNK1G1, Casein kinase I isoform gamma-1 (Q4R9A9); NEK11, Serine/threonine-protein kinase Nek11 (Q8WNU8; by similarity); HIPK4, Homeodomain-interacting protein kinase 4 (Q8WP28)
- Macaca mulatta (Rhesus macaque): STK4, Serine/threonine-protein kinase 4 (A4K2T0; physiological direction left-to-right; by similarity); PRKACG, cAMP-dependent protein kinase catalytic subunit gamma (O62846); DSTYK, Dual serine/threonine and tyrosine protein kinase (Q20CR4; by similarity); CDK20, Cyclin-dependent kinase 20 (Q5EDC3)
- Macrobrachium nipponense (Oriental river shrimp) (Palaemon nipponensis): CaMKI, Calcium/calmodulin-dependent protein kinase type 1 (W0LYS5; by similarity)
- Malus domestica (Apple) (Pyrus malus): Calcium/calmodulin-dependent serine/threonine-protein kinase (Q07250)
- Marchantia polymorpha (Common liverwort) (Marchantia aquatica): PRAF, RAF-like serine/threonine-protein kinase PRAF (A0A2R6XIK6; by sequence model)
- Medicago sativa (Alfalfa): CDC2A, Cell division control protein 2 homolog 1 (P24923); MSK-1, Glycogen synthase kinase-3 homolog MsK-1 (P51137); MSK-2, Glycogen synthase kinase-3 homolog MsK-2 (P51138); MSK-3, Glycogen synthase kinase-3 homolog MsK-3 (P51139); CDC2B, Cell division control protein 2 homolog 2 (Q05006); MMK1, Mitogen-activated protein kinase homolog MMK1 (Q07176); MMK2, Mitogen-activated protein kinase homolog MMK2 (Q40353)
- Metarhizium anisopliae (Entomophthora anisopliae): Calcium/calmodulin-dependent protein kinase (O14408)
- Methanobrevibacter smithii (strain ATCC 35061 / DSM 861 / OCM 144 / PS): Msm_1198, Probable bifunctional tRNA threonylcarbamoyladenosine biosynthesis protein (A5UMH5; by sequence model)
- Methanocaldococcus jannaschii (strain ATCC 43067 / DSM 2661 / JAL-1 / JCM 10045 / NBRC 100440) (Methanococcus jannaschii): rio1, RIO-type serine/threonine-protein kinase Rio1 (Q57886); rio2, RIO-type serine/threonine-protein kinase Rio2 (Q58473); MJ1130, Probable bifunctional tRNA threonylcarbamoyladenosine biosynthesis protein (Q58530; by sequence model)
- Methanococcus maripaludis (strain C5 / ATCC BAA-1333): MmarC5_1222, Probable bifunctional tRNA threonylcarbamoyladenosine biosynthesis protein (A4FZ86; by sequence model)
- Methanococcus maripaludis (strain C6 / ATCC BAA-1332): MmarC6_0494, Probable bifunctional tRNA threonylcarbamoyladenosine biosynthesis protein (A9A6L6; by sequence model)
- Methanococcus maripaludis (strain C7 / ATCC BAA-1331): MmarC7_1414, Probable bifunctional tRNA threonylcarbamoyladenosine biosynthesis protein (A6VJ51; by sequence model)
- Methanococcus maripaludis (strain DSM 14266 / JCM 13030 / NBRC 101832 / S2 / LL): MMP0415, Probable bifunctional tRNA threonylcarbamoyladenosine biosynthesis protein (Q6M056; by sequence model)
- Methanococcus vannielii (strain ATCC 35089 / DSM 1224 / JCM 13029 / OCM 148 / SB): Mevan_1404, Probable bifunctional tRNA threonylcarbamoyladenosine biosynthesis protein (A6US28; by sequence model)
- Methanocorpusculum labreanum (strain ATCC 43576 / DSM 4855 / Z): Mlab_0653, Probable bifunctional tRNA threonylcarbamoyladenosine biosynthesis protein (A2SR70; by sequence model)
- Methanoculleus marisnigri (strain ATCC 35101 / DSM 1498 / JR1): Memar_2247, Probable bifunctional tRNA threonylcarbamoyladenosine biosynthesis protein (A3CXS0; by sequence model)
- Methanosarcina acetivorans (strain ATCC 35395 / DSM 2834 / JCM 12185 / C2A): MA_3705, Probable bifunctional tRNA threonylcarbamoyladenosine biosynthesis protein (Q8TJS2; by sequence model)
- Methanosarcina barkeri (strain Fusaro / DSM 804): Mbar_A0279, Probable bifunctional tRNA threonylcarbamoyladenosine biosynthesis protein (Q46FS9; by sequence model)
- Methanosarcina mazei (strain ATCC BAA-159 / DSM 3647 / Goe1 / Go1 / JCM 11833 / OCM 88) (Methanosarcina frisia): MM_0602, Probable bifunctional tRNA threonylcarbamoyladenosine biosynthesis protein (Q8PZ92; by sequence model)
- Methanosphaera stadtmanae (strain ATCC 43021 / DSM 3091 / JCM 11832 / MCB-3): Msp_0013, Probable bifunctional tRNA threonylcarbamoyladenosine biosynthesis protein (Q2NIA4; by sequence model)
- Methanospirillum hungatei JF-1 (strain ATCC 27890 / DSM 864 / NBRC 100397 / JF-1): Mhun_2868, Probable bifunctional tRNA threonylcarbamoyladenosine biosynthesis protein (Q2FS43; by sequence model)
- Methanothermobacter thermautotrophicus (strain ATCC 29096 / DSM 1053 / JCM 10044 / NBRC 100330 / Delta H) (Methanobacterium thermoautotrophicum): MTH_1425, Probable bifunctional tRNA threonylcarbamoyladenosine biosynthesis protein (O27476; by sequence model)
- Moloney murine sarcoma virus (MoMSV): V-MOS, Serine/threonine-protein kinase-transforming protein mos (P00538)
- Moloney murine sarcoma virus (strain HT-1) (MoMSV): V-MOS, Serine/threonine-protein kinase-transforming protein mos (P07331)
- Moloney murine sarcoma virus (strain m1) (MoMSV): V-MOS, Serine/threonine-protein kinase-transforming protein mos (P00537)
- Moloney murine sarcoma virus (strain ts110) (MoMSV): V-MOS, Serine/threonine-protein kinase-transforming protein mos (P32593)
- Monkeypox virus (MPXV): OPG054, Serine/threonine-protein kinase 2 (A0A7H0DN27; by sequence model); OPG187, B1 kinase (A0A7H0DNE9; by similarity)
- Murine sarcoma virus 3611: V-RAF, Serine/threonine-protein kinase-transforming protein raf (P00532)
- Mycobacterium bovis (strain ATCC BAA-935 / AF2122/97): pknB, Serine/threonine-protein kinase PknB (P0A5S5); pknA, Serine/threonine-protein kinase PknA (P65727); pknG, Serine/threonine-protein kinase PknG (P65729); pknI, Serine/threonine-protein kinase PknI (P65731; by similarity); pknJ, Serine/threonine-protein kinase PknJ (P65733); pknK, Serine/threonine-protein kinase PknK (Q7TXA9); pknL, Serine/threonine-protein kinase PknL (Q7TYY6); pknF, Serine/threonine-protein kinase PknF (Q7TZN1); pknE, Serine/threonine-protein kinase PknE (Q7TZN3); pknH, Serine/threonine-protein kinase PknH (Q7U095)
- Mycobacterium leprae (strain TN): pknA, Serine/threonine-protein kinase PknA (P54743); pknB, Serine/threonine-protein kinase PknB (P54744); pknG, Serine/threonine-protein kinase PknG (P57993)
- Mycoplasmoides genitalium (strain ATCC 33530 / DSM 19775 / NCTC 10195 / G37) (Mycoplasma genitalium): MG109, Putative serine/threonine-protein kinase (P47355)
- Mycoplasmoides pneumoniae (strain ATCC 29342 / M129 / Subtype 1) (Mycoplasma pneumoniae): MPN_248, Putative serine/threonine-protein kinase (P75524)
- Mycosarcoma maydis (Corn smut fungus) (Ustilago maydis): CHK1, Serine/threonine-protein kinase CHK1 (P0C198); ATG1, Serine/threonine-protein kinase ATG1 (Q4P0K0; by similarity); SMU1, Serine/threonine-protein kinase SMU1 (Q4P5N0); SSN3, Serine/threonine-protein kinase SSN3 (Q4P9T2); HOG1, Mitogen-activated protein kinase HOG1 (Q4PC06; physiological direction left-to-right; by similarity); FUZ7, Dual specificity protein kinase FUZ7 (Q99078)
- Myeloproliferative sarcoma virus (isolate ts159): V-MOS, Serine/threonine-protein kinase-transforming protein mos (P10421)
- Myxococcus xanthus: pkn1, Serine/threonine-protein kinase Pkn1 (P33973); pkn2, Serine/threonine-protein kinase pkn2 (P54736); pkn5, Serine/threonine-protein kinase pkn5 (P54737); pkn6, Serine/threonine-protein kinase pkn6 (P54738); pkn3, Serine/threonine-protein kinase pkn3 (Q9XBQ0)
- Natronomonas pharaonis (strain ATCC 35678 / DSM 2160 / CIP 103997 / JCM 8858 / NBRC 14720 / NCIMB 2260 / Gabara) (Halobacterium pharaonis): NP_5070A, Probable bifunctional tRNA threonylcarbamoyladenosine biosynthesis protein (Q3IMN2; by sequence model)
- Nematostella vectensis (Starlet sea anemone): v1g246408, Serine/threonine-protein kinase PLK4 (A7SNN5)
- Neurospora crassa (strain ATCC 24698 / 74-OR23-1A / CBS 708.71 / DSM 1257 / FGSC 987): nrc-2, Serine/threonine-protein kinase nrc-2 (O42626); cot-1, Serine/threonine-protein kinase cot-1 (P38679); nim-1, G2-specific protein kinase nim-1 (P48479); NCU06544, Protein kinase C-like (P87253); apg-1, Serine/threonine-protein kinase apg-1 (Q7RX99; by similarity); stk-4, Serine/threonine-protein kinase ste20 (Q7RZD3); mus-21, Serine/threonine-protein kinase tel1 (Q7RZT9); stk-1, Serine/threonine-protein kinase bur1 (Q871M9); cka, Casein kinase II subunit alpha (Q8TG13; by similarity); hog-1, Mitogen-activated protein kinase hog-1 (Q96TL5; physiological direction left-to-right; by similarity)
- Nicotiana benthamiana: EIR, EPD1-interacting receptor-like cytoplasmic serine/threonine-protein kinase (P0DXJ0; by sequence model)
- Nicotiana tabacum (Common tobacco): SIPK, Mitogen-activated protein kinase SIPK (A0A1S3Z5Y0; physiological direction left-to-right; curator inference; PMID:9618567); SIPKK, Mitogen-activated protein kinase kinase SIPKK (A0A1S4CGX4; physiological direction left-to-right; curator inference; PMID:10656593); NTF3, Mitogen-activated protein kinase homolog NTF3 (Q40517); NTK-1, Shaggy-related protein kinase NtK-1 (Q40518); NTF6, Mitogen-activated protein kinase homolog NTF6 (Q40531); NTF4, Mitogen-activated protein kinase homolog NTF4 (Q40532); NPK1, Mitogen-activated protein kinase kinase kinase NPK1 (Q40541)
- Nostoc sp. (strain PCC 7120 / SAG 25.82 / UTEX 2576): pknA, Serine/threonine-protein kinase PknA (P54734); kaiC, Circadian clock oscillator protein KaiC (Q8YT40; by sequence model)
- Nycticorax nycticorax (Black-crowned night-heron) (Ardea nycticorax): MOS, Serine/threonine-protein kinase mos (Q90XV9)
- Oceanobacillus iheyensis (strain DSM 14371 / CIP 107618 / JCM 11309 / KCTC 3954 / HTE831): rsbW, Serine-protein kinase RsbW (Q8CXL7; by sequence model); spoIIAB, Anti-sigma F factor (Q8EQ73; by sequence model)
- Orgyia pseudotsugata multicapsid polyhedrosis virus (OpMNPV): PK1, Serine/threonine-protein kinase 1 (O10269)
- Oryzias curvinotus (Hynann ricefish) (Aplocheilus curvinotus): cdk1, Cyclin-dependent kinase 1 (Q9DGA5; by similarity)
- Oryzias javanicus (Javanese ricefish) (Aplocheilus javanicus): cdk1, Cyclin-dependent kinase 1 (Q9DGA2; by similarity)
- Oryzias latipes (Japanese rice fish) (Japanese killifish): cdk1, Cyclin-dependent kinase 1 (Q9DGD3; by similarity)
- Oryzias luzonensis (Luzon ricefish): cdk1, Cyclin-dependent kinase 1 (Q9DG98; by similarity)
- Otolemur garnettii (Small-eared galago) (Garnett's greater bushbaby): STK4, Serine/threonine-protein kinase 4 (A4K2Q5; physiological direction left-to-right; by similarity)
- Ovis aries (Sheep): Cyclin-dependent kinase 4 (B2MVY4); CSNK1A1, Casein kinase I isoform alpha (P67829); PRKACA, cAMP-dependent protein kinase catalytic subunit alpha (Q9MZD9; by similarity)
- Oxybasis rubra (Red goosefoot) (Chenopodium rubrum): CDC2, Cell division control protein 2 homolog (P93101)
- Paenibacillus polymyxa (Bacillus polymyxa): spoIIAB, Anti-sigma F factor (O32721; by sequence model)
- Pan troglodytes (Chimpanzee): ROCK1, Rho-associated protein kinase 1 (P61584; physiological direction left-to-right; by similarity); DSTYK, Dual serine/threonine and tyrosine protein kinase (Q4VSN5); HUNK, Hormonally up-regulated neu tumor-associated kinase (Q68UT7); PAK3, Serine/threonine-protein kinase PAK 3 (Q7YQL4); MAPK14, Mitogen-activated protein kinase 14 (Q95NE7; by similarity); MAPK13, Mitogen-activated protein kinase 13 (Q9N272; physiological direction left-to-right; by similarity); MAP2K1, Dual specificity mitogen-activated protein kinase kinase 1 (Q9XT09)
- Papio anubis (Olive baboon): STK4, Serine/threonine-protein kinase 4 (A4K2M3; physiological direction left-to-right; by similarity)
- Parastagonospora nodorum (strain SN15 / ATCC MYA-4574 / FGSC 10173) (Glume blotch fungus) (Phaeosphaeria nodorum): SSN3, Serine/threonine-protein kinase SSN3 (Q0TWJ7); HOG1, Mitogen-activated protein kinase HOG1 (Q0U4L8; physiological direction left-to-right; by similarity); ATG1, Serine/threonine-protein kinase atg1 (Q0UY20; by similarity)
- Parasynechococcus marenigrum (strain WH8102): kaiC, Circadian clock oscillator protein KaiC (Q7U8R3; by sequence model)
- Parathermosynechococcus lividus (Thermostichus lividus): kaiC, Circadian clock oscillator protein KaiC (Q8GGL1; by sequence model)
- Pasteuria penetrans: spoIIAB, Anti-sigma F factor (P59624; by sequence model)
- Patiria pectinifera (Starfish) (Asterina pectinifera): aur, Aurora kinase (D7UQM5; by similarity); mos, Serine/threonine-protein kinase mos (Q9GRC0; by similarity)
- Penicillium rubens (strain ATCC 28089 / DSM 1075 / NRRL 1951 / Wisconsin 54-1255) (Penicillium chrysogenum): atg1, Serine/threonine-protein kinase atg1 (A7KAL2; by similarity)
- Petunia hybrida (Petunia): CDC2, Cell division control protein 2 homolog (P43290); MPK1, Mitogen-activated protein kinase homolog 1 (Q40884)
- Petunia integrifolia (Violet-flowered petunia) (Salpiglossis integrifolia): PRK1, Pollen receptor-like kinase 1 (Q40902; curator inference; PMID:8038606)
- Phaseolus vulgaris (Kidney bean) (French bean): Protein kinase PVPK-1 (P15792)
- Phycomyces blakesleeanus (strain ATCC 8743b / DSM 1359 / FGSC 10004 / NBRC 33097 / NRRL 1555): pkpA, Serine/threonine-protein kinase pkpA (Q01577)
- Phytophthora infestans (Potato late blight agent) (Botrytis infestans): CRN8, Crinkler effector protein 8 (Q2M405; curator inference; PMID:16380277); PKZ1, Serine/threonine-protein kinase PKZ1 (Q8GVC7; by similarity)
